A lipid-related gene of Arabidopsis thaliana (LIPID MAPS Proteome Database).

Function: Probable sphingolipid transporter that plays a central role in endosomes and/or lysosomes storage. {ECO:0000250}.
Similarity: Belongs to the major facilitator superfamily. Spinster (TC 2.A.1.49) family. {ECO:0000305}.
Subcellular Location: Late endosome membrane {ECO:0000250}; Multi- pass membrane protein {ECO:0000250}. Lysosome membrane {ECO:0000250}; Multi-pass membrane protein {ECO:0000250}.
GO process: lipid transport (IEA); transmembrane transport (IEA)
GO component: endosome (IEA); integral component of membrane (IEA); lysosome (IEA)
Domains: Major facilitator superfamily; Major facilitator superfamily domain

This is AT5G64500, probable sphingolipid transporter spinster homolog 2 (Arabidopsis thaliana).